Relations of Homo sapiens LY6G6E in Comparative Toxicogenomics Database, through Pathway Commons

LY6G6E is affected by aflatoxin B1 [PMID 30157460]; benzo[a]pyrene [PMID 22316170, 27901495, 30157460]; benzo[e]pyrene [PMID 30157460]; cadmium atom [PMID 35301059]; methapyrilene [PMID 30157460].